L-tryptophan biosynthesis in Cupriavidus pinatubonensis (strain JMP 134 / LMG 1197) (Cupriavidus necator (strain JMP 134))

Class: Amino-acid biosynthesis

Sub-pathway: L-tryptophan from chorismate
Step 2 of 5: Anthranilate phosphoribosyltransferase, gene trpD (Reut_A3025), UniProt Q46WU8, EC 2.4.2.18
  N-(5-phospho-beta-D-ribosyl)anthranilate + diphosphate = 5-phospho-alpha-D-ribose 1-diphosphate + anthranilate [RHEA:11768]
  Cofactors: Mg(2+)
  Evidence for the pathway: by sequence model
Step 4 of 5: Indole-3-glycerol phosphate synthase, gene trpC (Reut_A3026), UniProt Q46WU7, EC 4.1.1.48
  1-(2-carboxyphenylamino)-1-deoxy-D-ribulose 5-phosphate + H(+) = (1S,2R)-1-C-(indol-3-yl)glycerol 3-phosphate + CO2 + H2O [RHEA:23476]
  Evidence for the pathway: by sequence model
Step 5 of 5: Tryptophan synthase alpha chain, gene trpA (Reut_A2304), UniProt Q46YW7, EC 4.2.1.20
  (1S,2R)-1-C-(indol-3-yl)glycerol 3-phosphate + L-serine = D-glyceraldehyde 3-phosphate + L-tryptophan + H2O [RHEA:10532]
  Evidence for the pathway: by sequence model
